Organism: Mus musculus
Source: PhosphoSitePlus regulatory sites

Modified sites with a known effect (1):
- S264 phosphorylation: ASARFPYsPSPPMAN | domain GATA-N | process: cell differentiation, induced; transcription, induced | PMID 29454706

Protein: Gata6 (GATA binding protein 6)
Protein type: Motility/polarity/chemotaxis; Transcription factor
UniProt: Q61169
